DNAJC3-DT (Homo sapiens): relations recorded in Comparative Toxicogenomics Database

DNAJC3-DT is affected by acrylamide [PMID 32763439]; methylmercury chloride [PMID 28001369]; sodium arsenite [PMID 34032870]; trichostatin A [PMID 26272509].